Automatic matches of the figure's words to Homo sapiens gene names (unchecked): PRMT2, TIA1, TNF, THOC2, NEDD4, THY1, AGT, CXCR4, PTGS2, EGFR, CCL5, PRLR, PRP4K, VCAM1, CDH1, CCND1, FN1, TIMP1, ACTG2, MMP14, VEGFA, BCL2, MMP2, MMP9, GJA1, ICAM1

Caption: Gene interaction sub-network of shortest connections to common targets for the 36 candidate regulatory genes obtained by global literature analysis (Pathway Studio 7.0, Ariadne Genomics Inc., Rockville MD). Only 12 connected genes from the list of 36 are shown, the rest are not connected and not shown. Node shapes code: oval and circle – protein; crescent – protein kinase and kinase; diamond – ligand; irregular polygon – phosphatase; circle/oval on tripod platform – transcription factor; ice cream cone – receptor. Red color represents up-regulated genes, blue color – down-regulated genes, grey – common targets which are not in the input list; arrows with plus sign show positive regulation/activation, arrows with minus sign – negative regulation/inhibition.
Paper: ALTERATIONS IN THE DEVELOPING TESTIS TRANSCRIPTOME FOLLOWING EMBRYONIC VINCLOZOLIN EXPOSURE. Tracy M. Clement, et al. Reprod Toxicol. ;30(3):353-364. PMC2944409, F7
Pathway figure: Gene interaction sub-network of shortest connections to common targets for the 36 candidate regulatory genes obtained by global literature analysis (Pathway Studio 7.0, Ariadne Genomics Inc., Rockville MD)
